Target: C9orf57
Organism: Homo sapiens
Identifier: Q5W0N0
Protein name: Uncharacterized protein C9orf57

Regulation collected from pathway and interaction resources:
AR (Androgen receptor) regulates transcription of C9orf57 [HTRIdb; PMID 20610535]

Intercellular roles and location: transmembrane, transmembrane predicted